C1a-C2a:*-*:C2c-C2c; C1a-C2a:*-*:C2c-C2y; C1b-C1x:O2b+*-*+C1y:C2b-C1y; C2b-C1x:*-*:C1b+C2c-C1x+C1z; C2b-C1y:*-C1x:C1b+C2c-C1x+C2c; C2b-C1y:*-C1z:C1b+C2c-C1x+C2y; C2c-C1z:*-C1y:C1a+C1b+C2b-C1a+C1x+C1x
KEGG reaction class RC02182 (atom-type changes at the reaction centre, the different atoms and the matched atoms)

Substrate-product pairs
trans,trans-Farnesyl diphosphate / beta-Selinene

Reactions
trans,trans-Farnesyl diphosphate <=> beta-Selinene + Diphosphate (R08546)

Pathways
Sesquiterpenoid and triterpenoid biosynthesis (rn00909)
Biosynthesis of secondary metabolites (rn01110)
